Pathway: ubiquinone biosynthesis
Organism: Rhizobium rhizogenes (strain K84 / ATCC BAA-868) (Agrobacterium radiobacter)

Class: Cofactor biosynthesis

Member: Ubiquinone/menaquinone biosynthesis C-methyltransferase UbiE, gene ubiE (Arad_0595), UniProt B9J7S8, EC 2.1.1.163, 2.1.1.201
  a 2-demethylmenaquinol + S-adenosyl-L-methionine = a menaquinol + S-adenosyl-L-homocysteine + H(+) [RHEA:42640]
  a 2-methoxy-6-(all-trans-polyprenyl)benzene-1,4-diol + S-adenosyl-L-methionine = a 5-methoxy-2-methyl-3-(all-trans-polyprenyl)benzene-1,4-diol + S-adenosyl-L-homocysteine + H(+) [RHEA:28286]
  Function: Methyltransferase required for the conversion of demethylmenaquinol (DMKH2) to menaquinol (MKH2) and the conversion of 2-polyprenyl-6-methoxy-1,4-benzoquinol (DDMQH2) to 2-polyprenyl-3-methyl-6-methoxy-1,4-benzoquinol (DMQH2).
  Evidence for the pathway: by sequence model
Member: Ubiquinone biosynthesis O-methyltransferase, gene ubiG (Arad_4133), UniProt B9JB78, EC 2.1.1.222, 2.1.1.64
  a 3-demethylubiquinol + S-adenosyl-L-methionine = a ubiquinol + S-adenosyl-L-homocysteine + H(+) [RHEA:44380]
  a 3-(all-trans-polyprenyl)benzene-1,2-diol + S-adenosyl-L-methionine = a 2-methoxy-6-(all-trans-polyprenyl)phenol + S-adenosyl-L-homocysteine + H(+) [RHEA:31411]
  Function: O-methyltransferase that catalyzes the 2 O-methylation steps in the ubiquinone biosynthetic pathway.
  Evidence for the pathway: by sequence model
